MNXR169081: reaction in the MetaNetX namespace

Reaction: iso-precytochalasin + NADP(+) + H2O = ketocytochalasin + H(+) + O2 + NADPH
Mass and charge balanced.
Compounds:
- iso-precytochalasin (MNXM162678; chebi:87838), C28H33NO4, charge 0, SMILES CC1=C[C@@H]2/C=C/C[C@H](C)C(=O)/C(C)=C/CC(=O)O[C@]23C(=O)N[C@@H](CC2=CC=CC=C2)[C@@H]3[C@@H]1C
- NADP(+) (MNXM5; chebi:58349), C21H25N7O17P3, charge -3, SMILES NC(=O)C1=CC=C[N+]([C@@H]2O[C@H](COP(=O)([O-])OP(=O)([O-])OC[C@H]3O[C@@H](N4C=NC5=C4N=CN=C5N)[C@H](OP(=O)([O-])[O-])[C@@H]3O)[C@@H](O)[C@H]2O)=C1
- H2O (WATER; mnx:WATER), H2O, charge 0, SMILES [H]O[H]
- ketocytochalasin (MNXM163413; chebi:87837), C28H33NO3, charge 0, SMILES CC1=C[C@@H]2/C=C/C[C@H](C)C(=O)[C@@H](C)/C=C/C(=O)[C@]23C(=O)N[C@@H](CC2=CC=CC=C2)[C@@H]3[C@@H]1C
- H(+) (MNXM1; mnx:PROTON), H, charge 1, SMILES [H+]
- O2 (MNXM735438; chebi:15379), O2, charge 0, SMILES O=O
- NADPH (MNXM738702; chebi:57783), C21H26N7O17P3, charge -4, SMILES NC(=O)C1=CN([C@@H]2O[C@H](COP(=O)([O-])OP(=O)([O-])OC[C@H]3O[C@@H](N4C=NC5=C4N=CN=C5N)[C@H](OP(=O)([O-])[O-])[C@@H]3O)[C@@H](O)[C@H]2O)C=CC1

The same reaction in each source database:
- Rhea 47700: ketocytochalasin + NADPH + O2 + H(+) = iso-precytochalasin + NADP(+) + H2O
